ceramide degradation by α-oxidation

Source: MetaCyc pathway diagram

Processes:
1. coenzyme A + ATP + a (2R)-2-hydroxy even numbered straight chain 2,3,4-saturated fatty acid => a (R)-2-hydroxy even numbered straight chain 2,3,4-saturated fatty acyl CoA + AMP + diphosphate
2. a (R)-2-hydroxy even numbered straight chain 2,3,4-saturated fatty acyl CoA => an odd numbered straight chain 2,3,4-saturated fatty aldehyde + formyl-CoA
   catalysed by: 2-HPCL
3. H2O + NAD+ + an odd numbered straight chain 2,3,4-saturated fatty aldehyde => NADH + 2 H+ + an odd numbered straight chain 2,3,4-saturated fatty acid
   catalysed by: fatty aldehyde dehydrogenase [peroxisomal membrane]
4. 2 H+ + 2 a ferrocytochrome b5 + a phytoceramide + O2 => a (2'R)-2'-hydroxy-phytoceramide + 2 a ferricytochrome b5 + H2O
   catalysed by: YMR272C [endoplasmic reticulum lumen]; sphingoliid fatty acid 2-hydroxylase
5. H2O + a (2'R)-2'-hydroxy-phytoceramide <=> phytosphingosine + a 2-hydroxy fatty acid
   catalysed by: YBR183W
6. an odd numbered straight chain 2,3,4-saturated fatty acid + ATP + coenzyme A => AMP + diphosphate + an odd numbered straight chain 2,3,4-saturated fatty acyl CoA
7. formyl-CoA + H2O => H+ + formate + coenzyme A

Identifier: PWY66-388
